pramiconazole
Rattus norvegicus, Comparative Toxicogenomics Database, MeSH C482452

Pramiconazole results in decreased activity of protein:
- Cyp24a1 (PMID 15328084)
